# C1c-C2y:C6a+*-*+C2x:C1a+C5a-C1a+C1y; C5a-C1y:S2a+*-*+C1y:C1c+O5a-C2y+O1a
KEGG reaction class RC02920 (atom-type changes at the reaction centre, the different atoms and the matched atoms)

Substrate-product pairs:
  Methylmalonyl-CoA / 6,8a-Seco-6,8a-deoxy-5-oxoavermectin ''2b'' aglycone
  Methylmalonyl-CoA / 6,8a-Seco-6,8a-deoxy-5-oxoavermectin ''1b'' aglycone
  Methylmalonyl-CoA / 6,8a-Seco-6,8a-deoxy-5-oxoavermectin ''2a'' aglycone
  Methylmalonyl-CoA / 6,8a-Seco-6,8a-deoxy-5-oxoavermectin ''1a'' aglycone

Reactions:
  2-Methylbutanoyl-CoA + 5 Methylmalonyl-CoA + 7 Malonyl-CoA + 9 NADPH + 9 H+ <=> 6,8a-Seco-6,8a-deoxy-5-oxoavermectin ''2a'' aglycone + 12 CO2 + 13 CoA + 5 H2O + 9 NADP+ (R06480)
  2-Methylbutanoyl-CoA + 5 Methylmalonyl-CoA + 7 Malonyl-CoA + 9 NADPH + 9 H+ <=> 6,8a-Seco-6,8a-deoxy-5-oxoavermectin ''1a'' aglycone + 12 CO2 + 13 CoA + 6 H2O + 9 NADP+ (R06481)
  2-Methylpropanoyl-CoA + 5 Methylmalonyl-CoA + 7 Malonyl-CoA + 9 NADPH + 9 H+ <=> 6,8a-Seco-6,8a-deoxy-5-oxoavermectin ''2b'' aglycone + 12 CO2 + 13 CoA + 5 H2O + 9 NADP+ (R06482)
  2-Methylpropanoyl-CoA + 5 Methylmalonyl-CoA + 7 Malonyl-CoA + 9 NADPH + 9 H+ <=> 6,8a-Seco-6,8a-deoxy-5-oxoavermectin ''1b'' aglycone + 12 CO2 + 13 CoA + 6 H2O + 9 NADP+ (R06483)

Pathways:
  Metabolic pathways (rn01100)
  Biosynthesis of secondary metabolites (rn01110)

Orthologs:
  avermectin polyketide synthase AveA1 (K14371)
  avermectin polyketide synthase AveA2 (K24567)
  avermectin polyketide synthase AveA3 (K24568)
  avermectin polyketide synthase AveA4 (K24569)
